Sox2-Pax6 (Sox2-Pax6 complex)
Signalling relations curated in SPIKE. Organism: Homo sapiens.

- Complex with members: PAX6